The heat shock response (HSR) pathway
Protein Homeostasis as a Therapeutic Target for Diseases of Protein Conformation. Barbara Calamini, et al. Curr Top Med Chem. ;12(22):2623-2640. PMC3955168, F2

The heat shock response (HSR) pathway. The mammalian HSR is governed by the transcription factor HSF-1. In absence of stress, chaperones maintain HSF-1 as an inert monomer. With the appearance of misfolded proteins in the cytoplasm, chaperones are titrated away from HSF-1 (1) to deal with misfolding and aggregation. This allows HSF-1 to trimerize (2), bind to its consensus sequence (3) and be post-translational modified (4) therefore inducing the transcription of chaperones and heat shock proteins (hsps) (5). HSF-1 activation pathway is negatively regulated by the newly expressed chaperones and hsps, which rebind HSF-1 (6), and by acetyl transferases (HATs) (7). SIRT1 positively regulates HSF1 DNA-binding activity (7).
